An enzyme

## Reaction
* 16alpha-hydroxyprogesterone = 16,17-didehydroprogesterone + H2O

## Reactions in KEGG
* 16alpha-Hydroxypregnenolone <=> 16,17-Didehydropregnenolone + H2O (R05174)
* 16alpha-Hydroxyprogesterone <=> 16-Dehydroprogesterone + H2O (R04166)

## Substrates
* 16alpha-hydroxyprogesterone

## Products
* 16,17-didehydroprogesterone; H2O

Name of this enzyme: 16alpha-hydroxyprogesterone dehydratase
EC 4.2.1.98
Class: Lyases > Carbon-oxygen lyases > Hydro-lyases
Systematic name: 16alpha-hydroxyprogesterone hydro-lyase (16,17-didehydroprogesterone-forming)
Also called: hydroxyprogesterone dehydroxylase; 16alpha-hydroxyprogesterone dehydroxylase; 16alpha-dehydroxylase; 16alpha-hydroxyprogesterone hydro-lyase

## Comment
* 16alpha-Hydroxypregnenolone is also a substrate.

## History
* EC 4.2.1.98 created 1999, modified 2004 (EC 4.2.1.86 created 1989, incorporated 2004)

## References
* Glass TL and Lamppa RS. Purification and properties of 16 alpha-hydroxyprogesterone dehydroxylase from Eubacterium sp. strain 144. Biochim Biophys Acta 837:103-10 (1985) PMID:4052439
